Organism: Escherichia coli K-12 MG1655
EC: 1.1.1.264
General function: Involved in zinc ion binding
Specific function: Catalyzes the NADH/NADPH-dependent oxidation of L- idonate to 5-ketogluconate (5KG)

Reactions:
L-Idonate + NADP <=> 5-Dehydro-D-gluconate + NADPH + Hydrogen ion
L-Idonate + NADP => Hydrogen ion + NADPH + 5-Keto-D-gluconate
NAD(P)+ + L-Idonate <=> NAD(P)H + 5-Keto-D-gluconate + Hydrogen ion
L-Idonate + NAD(P)(+) => 5-Keto-D-gluconate + NAD(P)H

Metabolites:
5-Keto-D-gluconate; D-Galactonate; Hydrogen ion; L-Idonate; NAD; NADH; NADP; NADPH

Gene Ontology:
Function: binding; catalytic activity; cation binding; ion binding; metal ion binding; oxidoreductase activity; transition metal ion binding; zinc ion binding
Process: metabolic process; oxidation reduction

References:
PMID 9658018, PMID 9278503, PMID 7610040, PMID 16738553

Protein: L-idonate 5-dehydrogenase (idnD, b4267, UniProt P39346)